# DCLRE1B
Organism: Homo sapiens
Identifier: Q9H816
Protein name: 5' exonuclease Apollo

Regulation collected from pathway and interaction resources:
ATM (Serine-protein kinase ATM) acts on DCLRE1B [SPIKE; PMID 17525332]
HSPA1A (Heat shock 70 kDa protein 1A) activates DCLRE1B [SPIKE; PMID 19411856]
Signalling regulators without a cited paper, each activates DCLRE1B: NEK4 [Wang]
FOXP3 (Forkhead box protein P3) regulates transcription of DCLRE1B [HTRIdb; PMID 20554955]
STAT6 (Signal transducer and activator of transcription 6) regulates transcription of DCLRE1B [PAZAR; PMID 21828071]
Binding partners, no direction known: EME1+MUS81 [SPIKE; PMID 18469862]; FANCD2 [SPIKE; PMID 18469862]; MRE11 [SPIKE; PMID 18469862]; MRE11+NBN+RAD50 [SPIKE; PMID 18469862]; SPAG5 [SPIKE; PMID 19197158]

Intercellular roles and location: intracellular